Text mining of the figure suggests these Homo sapiens genes: SERINC5, FAS, GJA1

Caption: Biosynthetic pathway for fatty-acids derived chemicals production and main engineering targets. (A) A pathway for MCFAs production. (B) A pathway for OCFAs production. ACC1, acetyl-CoA carboxylase; Tpo1, polyamine transporter; PrpE, propionate-CoA ligase; FAS, fatty acid synthase.
Paper: Current Challenges and Opportunities in Non-native Chemical Production by Engineered Yeasts. Jiwon Kim, et al. Front Bioeng Biotechnol. 2020;8:594061. PMC7767886, FIGURE 4
Pathway figure: Biosynthetic pathway for fatty-acids derived chemicals production and main engineering targets
